Regulator: CTBP2 (C-terminal binding protein 2)
Species: Homo sapiens
Database: CollecTRI2
Regulator class: transcription cofactor
Content: signed links from curated resources and from text mining of abstracts (ExTRI2); counts in brackets are statements of an increase or a decrease

Activated targets (20):
- ACTA1 (actin alpha 1, skeletal muscle): ExTRI2; PMID 26681554
- BAX (BCL2 associated X, apoptosis regulator): ExTRI2; PMID 29658564
- BCL2 (BCL2 apoptosis regulator): ExTRI2; PMID 29658564
- BCL2L1 (BCL2 like 1): ExTRI2; PMID 37163116
- CASP3 (caspase 3): ExTRI2; PMID 29658564
- CCND1 (cyclin D1): ExTRI2 (2 up, 0 down); PMID 28414304, 28677795
- CTNNB1 (catenin beta 1): ExTRI2; PMID 28414304
- CXCL8 (C-X-C motif chemokine ligand 8): ExTRI2; PMID 28677795
- DVL1 (dishevelled segment polarity protein 1): ExTRI2; PMID 30334447
- ERBB3 (erb-b2 receptor tyrosine kinase 3): ExTRI2 (2 up, 0 down); PMID 37949862
- GATA2 (GATA binding protein 2): ExTRI2; PMID 20363750
- GJA1 (gap junction protein alpha 1): ExTRI2; PMID 26681554
- GRIA2 (glutamate ionotropic receptor AMPA type subunit 2): ExTRI2; PMID 35969153
- INS (insulin): ExTRI2; PMID 37557182
- MMP9 (matrix metallopeptidase 9): ExTRI2 (2 up, 0 down); PMID 28179207, 28677795
- MYC (MYC proto-oncogene, bHLH transcription factor): ExTRI2 (3 up, 0 down); PMID 28179207, 24835310, 30098506
- NGFR (nerve growth factor receptor): ExTRI2; PMID 23138653
- NOP16 (NOP16 nucleolar protein): ExTRI2; PMID 24835310
- NOTCH1 (notch receptor 1): ExTRI2; PMID 26681554
- TGFB1 (transforming growth factor beta 1): ExTRI2 (3 up, 0 down); PMID 31929749

Repressed targets (34):
- RUNX2 (RUNX family transcription factor 2): ExTRI2; PMID 30585266
- KLF3 (KLF transcription factor 3): ExTRI2; PMID 25659434
- IL4 (interleukin 4): ExTRI2; PMID 20523059
- CDH1 (cadherin 1): ExTRI2, SIGNOR (0 up, 7 down); PMID 21315774, 16356938, 24522810, 17546044
- TIAM1 (TIAM Rac1 associated GEF 1): ExTRI2 (5 up, 1 down); PMID 23264848, 37707363
- ZBTB18 (zinc finger and BTB domain containing 18): ExTRI2; PMID 32971103
- IL5 (interleukin 5): ExTRI2; PMID 20523059
- CEBPA (CCAAT enhancer binding protein alpha): ExTRI2 (0 up, 2 down); PMID 30619490, 34101546
- LEF1 (lymphoid enhancer binding factor 1): ExTRI2 (1 up, 1 down); PMID 35139734
- E2F1 (E2F transcription factor 1): ExTRI2; PMID 23853115
- RETN (resistin): NTNU Curated; PMID 19564408
- BIK (BCL2 interacting killer): ExTRI2, NTNU Curated (0 up, 3 down); PMID 19798104
- PPARG (peroxisome proliferator activated receptor gamma): ExTRI2; PMID 34101546
- NRIP1 (nuclear receptor interacting protein 1): ExTRI2; PMID 25228652
- IL2 (interleukin 2): ExTRI2 (0 up, 5 down); PMID 19181930, 28438897
- MAPK8 (mitogen-activated protein kinase 8): ExTRI2; PMID 28111233
- TP53 (tumor protein p53): ExTRI2; PMID 29658564
- CCNA2 (cyclin A2): ExTRI2; PMID 19668232
- IL13 (interleukin 13): ExTRI2; PMID 20523059
- PTEN (phosphatase and tensin homolog): ExTRI2 (0 up, 2 down); PMID 17909040, 28404932
- BRCA1 (BRCA1 DNA repair associated): ExTRI2, NTNU Curated (0 up, 3 down); PMID 23730208
- CDKN2A (cyclin dependent kinase inhibitor 2A): ExTRI2, NTNU Curated (0 up, 11 down); PMID 23255392, 25820824, 28412731
- NLRP1 (NLR family pyrin domain containing 1): ExTRI2; PMID 31754335
- TGIF1 (TGFB induced factor homeobox 1): ExTRI2; PMID 34878149
- AGT (angiotensinogen): NTNU Curated; PMID 19564408
- NEUROD1 (neuronal differentiation 1): ExTRI2; PMID 31116980
- SNAI1 (snail family transcriptional repressor 1): ExTRI2; PMID 25686837
- MIR199A2 (microRNA 199a-2): ExTRI2 (0 up, 2 down); PMID 31754335
- CCNA1 (cyclin A1): ExTRI2 (1 up, 3 down); PMID 19668232
- MMP2 (matrix metallopeptidase 2): ExTRI2 (1 up, 1 down); PMID 28179207, 28412731
- FGF3 (fibroblast growth factor 3): ExTRI2, NTNU Curated (0 up, 5 down); PMID 11504872
- NCOR1 (nuclear receptor corepressor 1): ExTRI2; PMID 25228652
- PPARA (peroxisome proliferator activated receptor alpha): ExTRI2 (0 up, 2 down); PMID 37286039
- ATXN1 (ataxin 1): ExTRI2 (1 up, 2 down); PMID 36629882, 21315774

Targets with no sign in the literature, given a positive sign by the database's default rules (19):
- SPP1 (secreted phosphoprotein 1): ExTRI2; PMID 30585266
- AFAP1L1 (actin filament associated protein 1 like 1): ExTRI2; PMID 34738870
- DHX29 (DExH-box helicase 29): ExTRI2; PMID 34738870
- AR (androgen receptor): ExTRI2; PMID 25228652
- FOS (Fos proto-oncogene, AP-1 transcription factor subunit): ExTRI2; PMID 17546044
- BBC3 (BCL2 binding component 3): NTNU Curated; PMID 19798104
- MMP13 (matrix metallopeptidase 13): ExTRI2; PMID 30585266
- IBSP (integrin binding sialoprotein): ExTRI2; PMID 30585266
- SMAD3 (SMAD family member 3): ExTRI2; PMID 28677795
- RHOC (ras homolog family member C): ExTRI2; PMID 30098506
- VEGFA (vascular endothelial growth factor A): ExTRI2; PMID 28677795
- ZNF141 (zinc finger protein 141): ExTRI2; PMID 34738870
- ALPL (alkaline phosphatase, biomineralization associated): ExTRI2; PMID 30585266
- FSHR (follicle stimulating hormone receptor): ExTRI2; PMID 28677795
- IFNG (interferon gamma): ExTRI2; PMID 20523059
- LSS (lanosterol synthase): ExTRI2; PMID 30585266
- TET2 (tet methylcytosine dioxygenase 2): ExTRI2; PMID 37643007
- COL1A1 (collagen type I alpha 1 chain): ExTRI2; PMID 30585266
- FHL2 (four and a half LIM domains 2): ExTRI2; PMID 28677795
